Esmirtazapine H1 Antihistamine Smooth Muscle Relaxation Action Pathway (SMP0174952)

Organism: Homo sapiens
Category: Metabolite Pathway / Drug Action

Description:
Esmirtazapine is an H1-antihistamine. H1-antihistamines interfere with the agonist action of histamine at the H1 receptor and are administered to attenuate inflammatory process in order to treat conditions such as allergic rhinitis, allergic conjunctivitis, and urticaria. H1-antihistamines act on H1 receptors in T-cells to inhibit the immune response, in blood vessels to constrict dilated blood vessels, and in smooth muscles of lungs and intestines to relax those muscles. H1-antihistamines interfere with the agonist action of histamine at the H1 receptor and are administered to attenuate inflammatory process in order to treat conditions such as allergic rhinitis, allergic conjunctivitis, and urticaria. H1-antihistamines act on H1 receptors in T-cells to inhibit the immune response, in blood vessels to constrict dilated blood vessels, and in smooth muscles of lungs and intestines to relax those muscles. Allergies causes blood vessel dilation which causes swelling (edema) and fluid leakage. Esmirtazapine also inhibits the H1 histamine receptor on bronchiole smooth muscle myocytes. This normally activates the Gq signalling cascade which activates phospholipase C which catalyzes the production of Inositol 1,4,5-trisphosphate (IP3) and Diacylglycerol (DAG). Because of the inhibition, IP3 doesn't activate the release of calcium from the sarcoplasmic reticulum, and DAG doesn't activate the release of calcium into the cytosol of the endothelial cell. This causes a low concentration of calcium in the cytosol, and it, therefore, cannot bind to calmodulin.Calcium bound calmodulin is required for the activation of myosin light chain kinase. This prevents the phosphorylation of myosin light chain 3, causing an accumulation of myosin light chain 3. This causes muscle relaxation, opening up the bronchioles in the lungs, making breathing easier.

Proteins:
Protein kinase C alpha type (PRKCA, P17252); Myosin light chain kinase, smooth muscle (MYLK, Q15746); Histamine H1 receptor (HRH1, P35367); Voltage-dependent P/Q-type calcium channel subunit alpha-1A (CACNA1A, O00555); Voltage-dependent L-type calcium channel subunit beta-1 (CACNB1, Q02641); Voltage-dependent calcium channel subunit alpha-2/delta-2 (CACNA2D2, Q9NY47); Inositol 1,4,5-trisphosphate receptor type 1 (ITPR1, Q14643); Myosin light chain 3 (MYL3, P08590); Calmodulin-1 (CALM1, P0DP23); Phospholipase; Calmodulin; Kinase

Genes in the diagram:
GNAQ, PLCB1, PPP1CB

Compounds and other labels in the diagram:
Calcium; diacylglycerol; Histamine; Inhibition; Inositol 1,4,5-trisphosphate; Magnesium; Manganese; Phosphatidylinositol 4,5-bisphosphate; Protein

References:
PMID 29126136, PMID 17139284, PMID 17016423, PMID 6387510, PMID 6385987, PMID 7925473, PMID 12508121, PMID 3417683, PMID 3357795, PMID 2789520, PMID 11118617, PMID 10760467, PMID 9628581, PMID 10198165, PMID 8575746